Organism: Escherichia coli K-12 MG1655
General function: bacterial-type flagellum-dependent cell motility

Gene Ontology:
Function: bacterial-type flagellum hook; bacterial-type flagellum-dependent cell motility; extracellular region; structural molecule activity

Protein: Flagellar hook-associated protein 3 (flgL, b1083, UniProt P29744)